SynGO synapse annotation of Gnai1
Organism: Rattus norvegicus
Type: Gene Ontology causal activity model
Rationale: Figure 8: Gαi1 (GNAI1) is present in synaptic biochemical subfractions and co-localizes with a polyclonal antibody against PSD proteins (PSD-95, PSD-93, SAP97) in cultured hippocampal neurons. A pulldown of GDP-bound Gαi (pan antibody) yields postsynaptic proteins NR2B, NR1, SAP102 (DLG3), and over-expression of Gαi1 decreased surface expression (/puncta) of NR2B in dendrites of cultured hippocampal neurons. Taken together, Gαi(GNAI)-mPins(GPSM2) complex functions in trafficking of NR2B in hippocampal neurons.. Experimental description: Results, Figure 8: "Characterization of cellular compartments containing Gαi1 and Gαipan in P2 rat brain" antibody: anti-Gαi1 (Santa Cruz, Santa Cruz, CA)
Gene products: Gnai1

Annotated activities:
1. activity of Gnai1 [cell fractionation, cell-based assay, confocal microscopy, direct assay, immunodetection assay, qualitative western immunoblotting: PMID 16299499]
   part of: neurotransmitter receptor localization to postsynaptic specialization membrane (occurs in glutamatergic synapse (part of hippocampal formation)) [PMID 16299499]